A biochemical reaction

[Equation]
2,3-Dihydroxy-4'-chlorobiphenyl + Oxygen <=> 2-Hydroxy-6-oxo-6-(4'-chlorophenyl)-hexa-2,4-dienoate

[Compounds]
- Oxygen (C00007, O2)
- 2,3-Dihydroxy-4'-chlorobiphenyl (C06586, C12H9ClO2)
- 2-Hydroxy-6-oxo-6-(4'-chlorophenyl)-hexa-2,4-dienoate (C06587, C12H9ClO4)

[Substrate-product pairs]
- 2,3-Dihydroxy-4'-chlorobiphenyl / 2-Hydroxy-6-oxo-6-(4'-chlorophenyl)-hexa-2,4-dienoate (RC01306)

[Pathways]
- Dioxin degradation (map00621)
- Metabolic pathways (map01100)
- Microbial metabolism in diverse environments (map01120)
- Degradation of aromatic compounds (map01220)

[Modules]
- Biphenyl degradation, biphenyl => 2-oxopent-4-enoate + benzoate (M00543)

This reaction is 2,3-dihydroxy-4'-chlorobiphenyl:oxygen 1,2-oxidoreductase (decyclizing).
KEGG reaction R05245

[Enzymes]
- biphenyl-2,3-diol 1,2-dioxygenase (EC 1.13.11.39)

[Orthologs]
- biphenyl-2,3-diol 1,2-dioxygenase (bphC, K00462)
